Pathway figure: Irradiation Mediates IFNA and CXCL9 Expression in Non-Small Cell Lung Cancer to Stimulate CD8+ T Cells Activity and Migration toward Tumors
Paper: Irradiation Mediates IFNα and CXCL9 Expression in Non-Small Cell Lung Cancer to Stimulate CD8+ T Cells Activity and Migration toward Tumors. Chun-Chia Cheng, et al. Biomedicines. 2021 Oct;9(10):1349. PMC8533192, F7
Automatic matches of the figure's words to Homo sapiens gene names (unchecked): IFNR, CXCR3, CGAS, IFNG, CXCL9, CXCL10, IL2, GZMB, PRF1
Automatic matches of the figure's words to Mus musculus gene names (unchecked): Ifna, Cxcr3, Cgas, Ifng, Cxcl9, Cxcl10, Il2, Gzmb, Prf1

Caption: The proposed hypothesis illustrates the potential mechanism of radiotherapy augmenting CD8+ T cells against NSCLC. Irradiation (IR) activates the cGAS-STING signaling pathway through the broken DNA fragments, resulting in IFNα and CXCL9 overexpression and secretion. The secreted cytokines increase IFNγ expression and recruit CD8+ T cells through CXCR3 receptor homing to the tumor microenvironment. The in111 labeled PD-1-antibody was used to detect CD8+ T cells homing to tumors. CD8+ T cells contact A549 cells to elicit autocrine IL2-mediated GZMB and PRF1 expression, resulting in tumor apoptosis. Particularly, PBMCs co-injected with A549 significantly suppressed tumor growth in the A549-derived tumor xenografts in vivo.
